Caption: Overview of the herpesvirus replication cycle. An incoming virion attaches to the host cellular membrane (1) and fuses with it, releasing the capsid into the cytoplasm (2). Some of the outer protein layer, termed the tegument, dissociates upon entry, and the capsid traffics to the nucleus via microtubules (3). The capsid then docks at the nuclear pore and releases the DNA genome into the nucleus (4), where the incoming genome undergoes replication (5). Progeny genomes are packaged into capsids decorated with auxiliary proteins (e.g., the capsid-associated tegument complex) (6) and bud through the nuclear envelope with the help of the nuclear egress complex into the cytoplasm (7). Capsids gain a tegument layer (8) and acquire a protein-studded lipid envelope by budding at vesicles derived from trans-Golgi network and endosomes (9). The mature virions use the exocytic pathway to exit the cell (10). The figure was created with BioRender.com, accessed on 19 September 2021.
Paper: The Ins and Outs of Herpesviral Capsids: Divergent Structures and Assembly Mechanisms across the Three Subfamilies. Elizabeth B. Draganova, et al. Viruses. 2021 Oct;13(10):1913. PMC8539031, F1
Pathway figure: Ins and Outs of Herpesviral Capsids: Divergent Structures and Assembly Mechanisms across the Three Subfamilies
